# Putative uncharacterized protein MGC127055 (gene MGC127055, UniProt Q2KJJ2, BMDBP01450)

Organism: Bos taurus
Type: enzyme
General function: Secondary metabolites biosynthesis, transport and catabolism

## Associated metabolites
Iron; Heme